Organism: Homo sapiens
Source: CollecTRI2
Regulator class: transcription cofactor
Content: signed links from curated resources and from text mining of abstracts (ExTRI2); counts in brackets are statements of an increase or a decrease

Activated targets (63):
- FABP1 (fatty acid binding protein 1): ExTRI2, NTNU Curated (2 up, 0 down); PMID 16950764
- MSTN (myostatin): ExTRI2; PMID 36400401
- ESRRA (estrogen related receptor alpha): ExTRI2 (8 up, 1 down); PMID 23403054, 17671090, 21732060, 26602383, 34184087, 30356878, 36230802, 17141629
- HLA-C (major histocompatibility complex, class I, C): ExTRI2; PMID 17189205
- MAP3K14 (mitogen-activated protein kinase kinase kinase 14): ExTRI2; PMID 31826586
- OGG1 (8-oxoguanine DNA glycosylase): ExTRI2; PMID 33423158
- DNM1L (dynamin 1L): ExTRI2; PMID 36734290
- NR1I3 (nuclear receptor subfamily 1 group I member 3): ExTRI2 (2 up, 0 down); PMID 16424281, 12551939
- CISD1 (CDGSH iron sulfur domain 1): ExTRI2; PMID 29311966
- PPARA (peroxisome proliferator activated receptor alpha): ExTRI2 (3 up, 1 down); PMID 17932310, 16424281, 30635067, 25975952
- KLK15 (kallikrein related peptidase 15): ExTRI2; PMID 25975952
- UTRN (utrophin): ExTRI2; PMID 24447845
- NR1H2 (nuclear receptor subfamily 1 group H member 2): ExTRI2; PMID 22969086
- ESRRG (estrogen related receptor gamma): ExTRI2 (2 up, 0 down); PMID 19690166, 20889127
- ACADM (acyl-CoA dehydrogenase medium chain): ExTRI2 (4 up, 1 down); PMID 30582007, 19491097, 25242319, 16912093
- CD44 (CD44 molecule (IN blood group)): ExTRI2; PMID 28507102
- UCP1 (uncoupling protein 1): ExTRI2; PMID 21054343
- ACP5 (acid phosphatase 5, tartrate resistant): ExTRI2 (2 up, 0 down); PMID 31826586
- LDHA (lactate dehydrogenase A): ExTRI2 (4 up, 0 down); PMID 30051603
- MTTP (microsomal triglyceride transfer protein): ExTRI2, NTNU Curated; PMID 16950764
- APOB (apolipoprotein B): ExTRI2; PMID 17932310
- RELB (RELB proto-oncogene, NF-kB subunit): ExTRI2; PMID 31826586
- SIRT3 (sirtuin 3): ExTRI2 (2 up, 0 down); PMID 26928655
- CPT1C (carnitine palmitoyltransferase 1C): ExTRI2; PMID 25975952
- SCN5A (sodium voltage-gated channel alpha subunit 5): ExTRI2; PMID 31778152
- THBS1 (thrombospondin 1): ExTRI2; PMID 25066120
- SREBF1 (sterol regulatory element binding transcription factor 1): ExTRI2 (3 up, 2 down); PMID 17932310, 23300015, 19254570, 19233843
- SLC2A4 (solute carrier family 2 member 4): ExTRI2 (2 up, 0 down); PMID 19491097, 16720625, 35184403
- GABPA (GA binding protein transcription factor subunit alpha): ExTRI2; PMID 20889127
- SERPINF1 (serpin family F member 1): ExTRI2; PMID 25066120
- SLC25A20 (solute carrier family 25 member 20): ExTRI2; PMID 22713466
- APOC3 (apolipoprotein C3): ExTRI2 (2 up, 0 down); PMID 20889132
- PPARG (peroxisome proliferator activated receptor gamma): ExTRI2 (2 up, 0 down); PMID 22008020, 28717866
- E2F1 (E2F transcription factor 1): ExTRI2; PMID 28860475
- ESR1 (estrogen receptor 1): ExTRI2 (5 up, 0 down); PMID 23403054, 17631495, 11854298, 15525592
- PDK4 (pyruvate dehydrogenase kinase 4): ExTRI2 (2 up, 0 down); PMID 17239528, 19435887
- HKDC1 (hexokinase domain containing 1): ExTRI2 (2 up, 0 down); PMID 31058090
- NRF1 (nuclear respiratory factor 1): ExTRI2 (2 up, 0 down); PMID 22008020, 17360356, 21054343
- CYCS (cytochrome c, somatic): ExTRI2; PMID 20561910
- VEGFA (vascular endothelial growth factor A): ExTRI2 (2 up, 0 down); PMID 21364124
- UCP2 (uncoupling protein 2): ExTRI2, NTNU Curated (4 up, 0 down); PMID 19082571, 21054343
- FOXA2 (forkhead box A2): ExTRI2 (2 up, 0 down); PMID 19082571, 16459311
- MLXIPL (MLX interacting protein like): ExTRI2; PMID 24049734
- ALAS1 (5'-aminolevulinate synthase 1): ExTRI2; PMID 20561910
- TRIB3 (tribbles pseudokinase 3): ExTRI2, NTNU Curated; PMID 20461355
- ACACA (acetyl-CoA carboxylase alpha): ExTRI2; PMID 17932310
- VASH1 (vasohibin 1): ExTRI2; PMID 25066120
- MMP9 (matrix metallopeptidase 9): ExTRI2 (3 up, 1 down); PMID 30802366, 31826586, 27822661
- HSPA9 (heat shock protein family A (Hsp70) member 9): ExTRI2; PMID 35594996
- STAT1 (signal transducer and activator of transcription 1): ExTRI2; PMID 28860475
- THBS2 (thrombospondin 2): ExTRI2; PMID 25066120
- GOT2 (glutamic-oxaloacetic transaminase 2): ExTRI2; PMID 29916549
- GLS (glutaminase): ExTRI2; PMID 34233019
- CPT1B (carnitine palmitoyltransferase 1B): ExTRI2 (2 up, 0 down); PMID 17239528, 19435887
- MFN2 (mitofusin 2): ExTRI2 (4 up, 0 down); PMID 18974884, 22975021, 19448711
- PCK2 (phosphoenolpyruvate carboxykinase 2, mitochondrial): ExTRI2; PMID 36230802
- ESR2 (estrogen receptor 2): ExTRI2; PMID 17631495
- CTSK (cathepsin K): ExTRI2 (3 up, 0 down); PMID 30802366, 31826586
- SLC7A1 (solute carrier family 7 member 1): ExTRI2; PMID 30582007
- STAT3 (signal transducer and activator of transcription 3): ExTRI2; PMID 28860475
- MITF (melanocyte inducing transcription factor): ExTRI2; PMID 23201126
- ATF3 (activating transcription factor 3): ExTRI2; PMID 28860475
- ACADS (acyl-CoA dehydrogenase short chain): ExTRI2; PMID 16720625

Repressed targets (33):
- ACADL (acyl-CoA dehydrogenase long chain): ExTRI2; PMID 25242319
- AKT1 (AKT serine/threonine kinase 1): ExTRI2; PMID 30356878
- ANGPT1 (angiopoietin 1): ExTRI2; PMID 25066120
- ANGPT2 (angiopoietin 2): ExTRI2; PMID 25066120
- CCL2 (C-C motif chemokine ligand 2): ExTRI2; PMID 26748475
- CCND1 (cyclin D1): ExTRI2; PMID 23264620
- CS (citrate synthase): ExTRI2 (1 up, 1 down); PMID 26602383, 16720625
- ERBB2 (erb-b2 receptor tyrosine kinase 2): ExTRI2 (0 up, 2 down); PMID 20961995
- FBXO32 (F-box protein 32): ExTRI2 (0 up, 2 down); PMID 20647557
- FGF1 (fibroblast growth factor 1): ExTRI2; PMID 25066120
- FGF2 (fibroblast growth factor 2): ExTRI2; PMID 25066120
- GCGR (glucagon receptor): ExTRI2; PMID 17374560
- GJA1 (gap junction protein alpha 1): ExTRI2 (1 up, 1 down); PMID 31778152
- GJA5 (gap junction protein alpha 5): ExTRI2; PMID 31778152
- HCN3 (hyperpolarization activated cyclic nucleotide gated potassium channel 3): ExTRI2; PMID 30914453
- HCN4 (hyperpolarization activated cyclic nucleotide gated potassium channel 4): ExTRI2; PMID 30914453
- HSPA5 (heat shock protein family A (Hsp70) member 5): ExTRI2; PMID 22771762
- IL1B (interleukin 1 beta): ExTRI2 (1 up, 1 down); PMID 26748475, 28394398
- MAP3K7 (mitogen-activated protein kinase kinase kinase 7): ExTRI2; PMID 26748475
- MAPK8 (mitogen-activated protein kinase 8): ExTRI2; PMID 26748475
- MCM4 (minichromosome maintenance complex component 4): ExTRI2; PMID 23264620
- MIR378A (microRNA 378a): ExTRI2; PMID 30281809
- MTOR (mechanistic target of rapamycin kinase): ExTRI2 (0 up, 2 down); PMID 27631411
- NFATC1 (nuclear factor of activated T cells 1): ExTRI2 (1 up, 1 down); PMID 30802366, 36400401
- NLRP3 (NLR family pyrin domain containing 3): ExTRI2 (1 up, 1 down); PMID 28394398
- PDGFB (platelet derived growth factor subunit B): ExTRI2; PMID 25066120
- PPARGC1A (PPARG coactivator 1 alpha): ExTRI2 (1 up, 1 down); PMID 19536672, 18483224
- RNF123 (ring finger protein 123): ExTRI2; PMID 20404331
- RPS6KB1 (ribosomal protein S6 kinase B1): ExTRI2; PMID 30356878
- TNF (tumor necrosis factor): ExTRI2; PMID 26748475
- TRIM63 (tripartite motif containing 63): ExTRI2 (0 up, 3 down); PMID 20647557
- VEGFC (vascular endothelial growth factor C): ExTRI2; PMID 25066120
- VEGFD (vascular endothelial growth factor D): ExTRI2; PMID 25066120

Targets with no sign in the literature, given a positive sign by the database's default rules (10):
- ATP2A2 (ATPase sarcoplasmic/endoplasmic reticulum Ca2+ transporting 2): ExTRI2; PMID 31068841
- CDH15 (cadherin 15): ExTRI2; PMID 33755174
- CPT1A (carnitine palmitoyltransferase 1A): ExTRI2; PMID 33755174
- GIT1 (GIT ArfGAP 1): ExTRI2; PMID 29521005
- KDM6B (lysine demethylase 6B): ExTRI2; PMID 30728459
- MFN1 (mitofusin 1): ExTRI2; PMID 22975021
- NFE2L2 (NFE2 like bZIP transcription factor 2): ExTRI2; PMID 21054343
- POMC (proopiomelanocortin): ExTRI2; PMID 33060645
- RUNX1 (RUNX family transcription factor 1): ExTRI2; PMID 26749280
- SYTL4 (synaptotagmin like 4): NTNU Curated; PMID 19082571

Regulator: PPARGC1B (PPARG coactivator 1 beta)
